Relations of Homo sapiens MIR548AH in Comparative Toxicogenomics Database, through Pathway Commons

MIR548AH is affected by sodium arsenite [PMID 25879800].